Organism: Pseudomonas paraeruginosa PA7

## Subunits
3-ketoacyl-CoA thiolase (fadA, UniProt A6V383), EC 2.3.1.16. Catalyzes the final step of fatty acid oxidation in which acetyl-CoA is released and the CoA ester of a fatty acid two carbons shorter is formed.
3-ketoacyl-CoA thiolase (fadA, UniProt A6V383), EC 2.3.1.16. Catalyzes the final step of fatty acid oxidation in which acetyl-CoA is released and the CoA ester of a fatty acid two carbons shorter is formed.

## Reactions catalysed
a 3-oxoacyl-CoA  + Coenzyme A => Acetyl-CoA + a 2,3,4-saturated fatty acyl CoA 
Acetoacetyl-CoA + Coenzyme A => 2 Acetyl-CoA
3-Oxodecanoyl-CoA + Coenzyme A => Acetyl-CoA + Octanoyl-CoA
3-Oxohexanoyl-CoA + Coenzyme A => Acetyl-CoA + Butyryl-CoA
3-Oxododecanoyl-CoA + Coenzyme A => Acetyl-CoA + Decanoyl-CoA
3-Oxotetradecanoyl-CoA + Coenzyme A => Acetyl-CoA + Lauroyl-CoA
3-Oxooctanoyl-CoA + Coenzyme A => Acetyl-CoA + Hexanoyl-CoA
3-Oxohexadecanoyl-CoA + Coenzyme A => Acetyl-CoA + Tetradecanoyl-CoA 
3-Oxooctadecanoyl-CoA + Coenzyme A => Acetyl-CoA + Palmityl-CoA

Enzyme or complex: acetyl-CoA C-acyltransferase